# N,N-Dimethylaniline
KEGG compound C02846
Also called: Dimethylaminobenzene; N,N-Dimethylbenzenamine

Properties:
Formula: C8H11N
Exact mass: 121.0891
Mol weight: 121.18

Reactions:
N,N-Dimethylaniline + Oxygen + NADPH + H+ <=> N,N-Dimethylaniline N-oxide + NADP+ + H2O (R03344, EC 1.14.13.8)

Cross-references:
CAS: 121-69-7
PubChem: 5785
ChEBI: 16269
NIKKAJI: J2.488K
